Mathematical model of the fission yeast cell cycle with checkpoint
controls at the G1/S, G2/M and metaphase/anaphase transitions. Model encoded  by Matthieu Maire and submitted to BioModels by Krishna kumar Tiwari.
Publication: Mathematical model of the fission yeast cell cycle with checkpoint controls at the G1/S, G2/M and metaphase/anaphase transitions. | Bela Novak, Attila Csikász-Nagy, Gyorffy B, Chen K, Tyson JJ | Biophysical chemistry , 5/ 1998 , Volume 72 , Issue 1-2 , pages: 185-200 , PubMed ID: 9652094 | Department of Agricultural Chemical Technology, Technical University of Budapest, Hungary. [e-mail removed] | All events of the fission yeast cell cycle can be orchestrated by fluctuations of a single cyclin-dependent protein kinase, the Cdc13/Cdc2 heterodimer. The G1/S transition is controlled by interactions of Cdc13/Cdc2 and its stoichiometric inhibitor, Rum1. The G2/M transition is regulated by a kinase-phosphatase pair, Wee1 and Cdc25, which determine the phosphorylation state of the Tyr-15 residue of Cdc2. The meta/anaphase transition is controlled by interactions between Cdc13/Cdc2 and the anaphase promoting complex, which labels Cdc13 subunits for proteolysis. We construct a mathematical model of fission yeast growth and division that encompasses all three crucial checkpoint controls. By numerical simulations we show that the model is consistent with a broad selection of cell cycle mutants, and we predict the phenotypes of several multiple-mutant strains that have not yet been constructed.

Format: SBML (L2V4)

Annotations: isDescribedBy (1 statement); PubMed 9652094; hasProperty (1 statement); Mathematical Modelling Ontology Ordinary differential equation model

This describes Novak1998 - Mathematical model of fission yeast cell cycle (BioModels MODEL2003190004).